YER181C (SGD:S000000983)
Organism: Saccharomyces cerevisiae S288C
Type: Gene Ontology causal activity model

Annotated activities:
- YER181C has no recorded molecular function [GO_REF:0000015]
- YER181C has no recorded biological process [GO_REF:0000015]
Other statements:
- YER181C (located in mitochondrion) [PMID 16823961]